Reaction: ergothioneine (thione form) + pyruvate + NH4(+) + Acceptor = S-(hercyn-2-yl)-L-cysteine S-oxide + a reduced two electron carrier
Not balanced or not checked.

The same reaction in each source database:
- MetaCyc: S-(hercyn-2-yl)-L-cysteine S-oxide + a reduced two electron carrier => ergothioneine + pyruvate + ammonium + an oxidized electron carrier
- ModelSEED: Donor-H2 + S-(hercyn-2-yl)-L-cysteine S-oxide = NH3 + Pyruvate + Ergothioneine + Acceptor

Names: hercynylcysteine S-oxide lyase
EC numbers: 4.4.1.36 (hercynylcysteine S-oxide lyase)
Source identifiers: MetaCyc RXN-14428, ModelSEED rxn40957
MetaNetX MNXR118681
